Pathway figure: Metabolic pathway network diagram of key differential metabolites
Paper: Integrating Network Pharmacology and Metabolomics to Reveal the Immunomodulatory Mechanism of Ethnomedicine Rodgersia sambucifolia Hemsl. Jiayue Zhou, et al. Drug Des Devel Ther. 2024;18(NA). PMC11514647, F9

Caption: Metabolic pathway network diagram of key differential metabolites. Red-flagged substances are key differential metabolites
